Arg1 (MGI:MGI:88070)
Organism: Mus musculus
Type: Gene Ontology causal activity model

Annotated activities:
- Arg1 has arginase activity [PMID 9502196]